MNXR107790: squalene monooxygenase

Reaction: Reduced acceptor (MNXM1102420) + squalene (MNXM1363956) + O2 (MNXM735438) = (S)-2,3-epoxysqualene (MNXM727928) + Acceptor (MNXM8975) + H2O (WATER)
Not balanced or not checked.
EC numbers: 1.14.14.17 (squalene monooxygenase)

The same reaction in each source database:
- SABIO-RK 2735: O2 + Reduced acceptor + Squalene = H2O + Acceptor + (S)-2,3-Epoxysqualene
